MNXR114573: reaction in the MetaNetX namespace

Reaction: Reduced acceptor + neamine + S-adenosyl-L-methionine = 5'-deoxyadenosine + 4'-Oxonebramine + L-methionine + Acceptor + H2O
Not balanced or not checked.
Compounds:
- Reduced acceptor (MNXM1102419; keggC:C00030)
- neamine (MNXM12436; chebi:65076), C12H30N4O6, charge 4, SMILES [NH3+]C[C@H]1O[C@H](O[C@H]2[C@H](O)[C@@H](O)[C@H]([NH3+])C[C@@H]2[NH3+])[C@H]([NH3+])[C@@H](O)[C@@H]1O
- S-adenosyl-L-methionine (MNXM1363767; chebi:59789), C15H23N6O5S, charge 1, SMILES C[S+](CC[C@H]([NH3+])C(=O)[O-])C[C@H]1O[C@@H](N2C=NC3=C2N=CN=C3N)[C@H](O)[C@@H]1O
- 5'-deoxyadenosine (MNXM1103313; chebi:17319), C10H13N5O3, charge 0, SMILES C[C@H]1O[C@@H](N2C=NC3=C2N=CN=C3N)[C@H](O)[C@@H]1O
- 4'-Oxonebramine (MNXM164278; chebi:176944), C12H24N4O5, charge 0, SMILES NC[C@H]1O[C@H](O[C@H]2[C@H](O)[C@@H](O)[C@H](N)C[C@@H]2N)[C@H](N)CC1=O
- L-methionine (MNXM738804; chebi:57844), C5H11NO2S, charge 0, SMILES CSCC[C@H]([NH3+])C(=O)[O-]
- Acceptor (MNXM8975; keggC:C00028)
- H2O (WATER; mnx:WATER), H2O, charge 0, SMILES [H]O[H]

The same reaction in each source database:
- KEGG R11275: Neamine + S-Adenosyl-L-methionine + Reduced acceptor <=> 4'-Oxonebramine + L-Methionine + 5'-Deoxyadenosine + Acceptor + H2O
